MNXR168577: reaction in the MetaNetX namespace

Reaction: a fatty acid (MNXM1371144) + a 1,2-diacylglycerol (MNXM738568) = a triacyl-sn-glycerol (MNXM732993) + H2O (WATER)
Not balanced or not checked.
Compounds:
- a fatty acid (MNXM1371144; chebi:28868), CO2*, charge -1, SMILES [*]C(=O)[O-]
- a 1,2-diacylglycerol (MNXM738568; chebi:49172), C5H6O5*2, charge 0, SMILES [*]C(=O)OCC(CO)OC([*])=O
- a triacyl-sn-glycerol (MNXM732993; chebi:64615), C6H5O6*3, charge 0, SMILES [*]C(=O)OCC(COC([*])=O)OC([*])=O
- H2O (WATER; mnx:WATER), H2O, charge 0, SMILES [H]O[H]

The same reaction in each source database:
- Rhea 44864: a triacyl-sn-glycerol + H2O = a 1,2-diacylglycerol + a fatty acid + H(+)
